Curated chemical-gene interactions, Comparative Toxicogenomics Database
Organism: Drosophila melanogaster

The compound results in increased expression of mRNA:
- Akt (PMID 38016509)

The compound results in decreased expression of mRNA:
- foxo (PMID 38016509)

Effects on cell and tissue processes:
- AKT promotes the reaction [the compound affects determination of adult lifespan] (PMID 38016509)
- the compound affects determination of adult lifespan (PMID 38016509)
- FOXO promotes the reaction [the compound affects determination of adult lifespan] (PMID 38016509)
- the compound results in increased negative regulation of eclosion, in Ovum, Embryo, Nonmammalian (PMID 38016509)
- the compound results in increased negative regulation of locomotion, in Torso, Foot (PMID 38016509)

Compound: diisononyl phthalate (MeSH C012125)
